Modified natriuretic peptides and their potential roles in cancer treatment
Modified natriuretic peptides and their potential roles in cancer treatment. Mengjiao Xu, et al. Biomed J. 2022 Feb;45(1):118-131. PMC9133251, F2

Human ANP(A), BNP(B), CNP(C), and DNP(D)gene structure, biosynthetic pathway, source and primary function. (A) ANP is originally synthesized as a 151-amino acid precursor, which is further synthesized as a 126-amino acid pro ANP (γ-ANP) in the atrial myocytes of the heart, along with a 25-amino acid signal peptide. After removal of signal peptide by signal peptidase in the endoplasmic reticulum, pro ANP is store in atrial cardiomyocyte granules. In the heart, then pro ANP is proteolyzed into an active αANP (28-amino acid) and an inactive NT-proANP by the convertase Corin. The NT-proANP contains other three natriuretic peptides, the long-acting natriuretic peptide (LANP), the vessel dilator (VSDL), and the kaliuretic peptide (KP); In the kidney, the ANP prohormone is cleaved between amino acid (a.a.) 94 and 95; (B) Ventricular myocytes produce a precursor of 134 amino acid (pre-pro BNP), which is further cleaved to obtain a signal peptide and pro-BNP (108-amino acid). During the secretion process, pro-BNP is cleaved by enzyme Furin into a biologically active BNP (32-amino acid), and another fragment of biologically inactive NT-proBNP (76-amino acid) which comprises an N-terminal fragment. The enzyme Corin can also proteolyze it into an active BNP (29-amino acid). Both are secreted from the ventricle into the peripheral circulation; (C) When CNP is release from cells it is cleaved into a 53 amino acid peptide with biological activity and inactive 50 amino acid N-terminal fragment, NT-proCNP by Furin. CNP-53 is further cleaved to yield a 22 amino acid peptide that is almost identical biological activity in vitro as CNP-53. The precise mechanism, regulating the formation of CNP-22 remains unknown; (D) Pro-DNP is cleaved into 38-amino acid with biological activity (the mechanism regulating remains unknown).
